Curated chemical-gene interactions, Comparative Toxicogenomics Database
Organism: Homo sapiens

Interactions in context:
- the compound analog inhibits the reaction [Sarin results in decreased activity of ACHE protein] (PMID 27129421)
- the compound analog inhibits the reaction [Soman results in decreased activity of ACHE protein] (PMID 27129421)
- the compound analog inhibits the reaction [VX-agent results in decreased activity of ACHE protein] (PMID 27129421)

Compound: benzohydroxamic acid (MeSH C006696)
